References for The LbfU Siderophore Porin (LSP) Family (TC 1.B.166)

Majewska, M., A. Słomka, and A. Hanaka. (2024). Siderophore-producing bacteria from Spitsbergen soils-novel agents assisted in bioremediation of the metal-polluted soils. Environ Sci Pollut Res Int 31: 32371-32381.